Cystathionine
Mus musculus, Comparative Toxicogenomics Database, MeSH D003540

Interactions in context:
- [1-Methyl-3-isobutylxanthine co-treated with butylbenzyl phthalate co-treated with INS protein] results in increased abundance of Cystathionine analog (PMID 26820058)

Effects on cell and tissue processes:
- [[Air Pollutants results in increased abundance of Particulate Matter] which affects amino acid metabolic process] which affects the abundance of Cystathionine, in Plasma (PMID 39002939)
- [Doxorubicin affects amino acid metabolic process] which results in increased abundance of Cystathionine, in Heart (PMID 36100043)
- [Podophyllotoxin affects amino acid metabolic process] which results in increased abundance of Cystathionine, in Heart (PMID 39706312)
- [2-chloroethyl ethyl sulfide affects metabolic process] which affects the abundance of Cystathionine, in Plasma (PMID 34534560)
